Candidate Homo sapiens genes, from OCR of the figure and alias matching: GSK3B, ATG12, ATG7, ATG10, ATG3, ATG5, RAB8A
Candidate Mus musculus genes, from OCR of the figure and alias matching: Rab7, Mt1, Atg12, Atg7, Atg10, Atg3, Atg5, Rab8a

Caption: The multiple possible means of molecular cross-talk between melatonin and exosome synthesis machinery are summarized here. Irrespective of melatonin how melatonin enters cells, it activates PI3K/Akt complex and inhibits GSK-3β, leading to fusion of secretory vesicles with plasma membrane and exocytosis. However, the underlying mechanisms have not been fully established. Changes in plasma membrane fluidity by an alteration of fatty acid composition (unsaturated/saturate fatty acid ratio) facilitate the exosome release. Also, melatonin promotes specific GTPases including Rab7 and 11 which accelerate the fusion of late MVBs with the plasma membrane. Upon binding of melatonin to MT1, the melatonin-MT1 complex is transferred to the early endosomes via vacuolar sorting machinery such as Rab5. The activation of Rab7 and 11 promotes endosomal secretion and recycles MT1 to the plasma membrane. Further activation of Rab7 directs endosomes with MT1 toward lysosomes which regulate the innate cell response to melatonin. How Rab 7 determines the fate of endosomes with melatonin (secretion or enzymatic digestion) needs further explorations. The interplay between melatonin and autophagy signaling pathway also influences the activity of exosome molecular machinery. Melatonin stimulates autophagic response directly via the activation of ATG4, 5, 7, 10, 12, and 16 and increases the LC3II/I ratio. These features promote the formation of autophagolysosomes and autophagic exocytosis. Melatonin enhances the autophagic machinery including LC3, ATG3, 5, 12, and 16L on the late endosome membrane that facilitates the fusion of these elements with the plasma membrane. Melatonin also increases the intersection of autophagic vacuoles and exosomes into compartments named amphisomes which have multiple fates. Amphisomes can fuse with lysosomes via the activation of P62. The activity of Rab8 and 27a initiates the autophagic release of amphisomes to the ECM. GSK-3, glycogen synthase kinase 3; ATG, autophagy-related protein; P62, sequestosome 1; LC3, microtubule-associated protein 1A/1B-light chain 3; and PI3K/Akt, Phosphatidylinositol-3-kinase/Protein kinase B.
Paper: An Examination of the Putative Role of Melatonin in Exosome Biogenesis. Hassan Amini, et al. Front Cell Dev Biol. 2021;9:686551. PMC8219171, F5
Pathway figure: An Examination of the Putative Role of Melatonin in Exosome Biogenesis
